Methotrexate (part 5 of 5)
Homo sapiens, Comparative Toxicogenomics Database, MeSH D008727

- [Methotrexate affects nucleotide metabolic process] which results in increased abundance of glycinamide ribonucleotide, in Breast, Cell Line, Tumor (PMID 34953855)
- Methotrexate affects phosphatidylcholine metabolic process, in Lymphocytes, Cell Line, Tumor (PMID 36531023)
- [Methotrexate affects phosphatidylcholine metabolic process] which results in decreased abundance of Glycerylphosphorylcholine, in Lymphocytes, Cell Line, Tumor (PMID 36531023)
- Methotrexate affects phospholipid biosynthetic process, in Hepatocytes, Cells, Cultured (PMID 30426164)
- Methotrexate results in increased positive regulation of activation-induced cell death of T cells, in Jurkat Cells (PMID 22183962)
- sapropterin inhibits the reaction [Methotrexate results in increased positive regulation of activation-induced cell death of T cells], in Jurkat Cells (PMID 22183962)
- Methotrexate results in increased positive regulation of apoptotic DNA fragmentation, in HL-60 Cells (PMID 16520895)
- Acetylcysteine inhibits the reaction [Methotrexate results in increased positive regulation of apoptotic process], in Bone and Bones, Cell Line, Tumor (PMID 24967384)
- Ascorbic Acid inhibits the reaction [Methotrexate results in increased positive regulation of apoptotic process], in MCF-7 Cells (PMID 23675469)
- Aspirin inhibits the reaction [Methotrexate results in increased positive regulation of apoptotic process], in Lung, Epithelial Cells, Cell Line, Tumor (PMID 23799623)
- CDKN1A protein inhibits the reaction [Methotrexate results in increased positive regulation of apoptotic process], in Larynx, Epithelial Cells, Cell Line, Tumor (PMID 18483502)
- CDKN1A protein promotes the reaction [Methotrexate results in increased positive regulation of apoptotic process], in HCT116 Cells (PMID 21114963)
- ESRRA protein inhibits the reaction [Methotrexate results in increased positive regulation of apoptotic process], in Bone and Bones, Cell Line, Tumor (PMID 24967384)
- ethyl 2-amino-6-bromo-4-(1-cyano-2-ethoxy-2-oxoethyl)-4H-chromene-3-carboxylate inhibits the reaction [PRL protein inhibits the reaction [Methotrexate results in increased positive regulation of apoptotic process]], in HL-60 Cells (PMID 16520895)
- Glutathione inhibits the reaction [Methotrexate results in increased positive regulation of apoptotic process], in MCF-7 Cells (PMID 23675469)
- Glutathione inhibits the reaction [Veratridine promotes the reaction [Methotrexate results in increased positive regulation of apoptotic process]], in MCF-7 Cells (PMID 23675469)
- GSTM1 mRNA inhibits the reaction [Methotrexate results in increased positive regulation of apoptotic process], in MCF-7 Cells (PMID 23675469)
- GSTM4 mRNA inhibits the reaction [Methotrexate results in increased positive regulation of apoptotic process], in MCF-7 Cells (PMID 23675469)
- GSTM4 mRNA inhibits the reaction [Methotrexate results in increased positive regulation of apoptotic process], in Bone and Bones, Cell Line, Tumor (PMID 23675469)
- [Methotrexate co-treated with [Ferrosoferric Oxide binds to polylactide-polyethylene glycol-polylactide]] results in increased positive regulation of apoptotic process, in Bone and Bones, Cell Line, Tumor (PMID 24935781)
- Methotrexate promotes the reaction [Antineoplastic Agents results in increased positive regulation of apoptotic process], in T-Lymphocytes, Cell Line, Tumor (PMID 22010212)
- Methotrexate promotes the reaction [Cyclophosphamide metabolite results in increased positive regulation of apoptotic process], in T-Lymphocytes, Cell Line, Tumor (PMID 22010212)
- Methotrexate promotes the reaction [Doxorubicin results in increased positive regulation of apoptotic process], in T-Lymphocytes, Cell Line, Tumor (PMID 22010212)
- Methotrexate promotes the reaction [TNFSF10 protein results in increased positive regulation of apoptotic process], in T-Lymphocytes, Cell Line, Tumor (PMID 22010212)
- Methotrexate results in increased positive regulation of apoptotic process, in Blood, Leukocytes, Mononuclear (PMID 25330300)
- Methotrexate results in increased positive regulation of apoptotic process, in U937 Cells (PMID 24444433)
- Methotrexate results in increased positive regulation of apoptotic process, in Nasal Mucosa (PMID 21819747)
- Methotrexate results in increased positive regulation of apoptotic process, in Larynx, Epithelial Cells, Cell Line, Tumor (PMID 18483502)
- Methotrexate results in increased positive regulation of apoptotic process, in Epithelial Cells, Cell Line, Tumor (PMID 23838799)
- Methotrexate results in increased positive regulation of apoptotic process, in Bone and Bones, Cell Line, Tumor (PMID 24935781, 24967384)
- Methotrexate results in increased positive regulation of apoptotic process, in Caco-2 Cells (PMID 18803016, 22484375)
- Methotrexate results in increased positive regulation of apoptotic process, in MCF-7 Cells (PMID 22484375, 23675469)
- Methotrexate results in increased positive regulation of apoptotic process, in T-Lymphocytes, Cell Line, Tumor (PMID 22010212)
- Methotrexate results in increased positive regulation of apoptotic process, in Breast, Epithelial Cells, Cell Line, Tumor (PMID 23675469)
- Methotrexate results in increased positive regulation of apoptotic process, in HT29 Cells (PMID 23675469)
- Methotrexate results in increased positive regulation of apoptotic process, in Lung, Epithelial Cells, Cell Line, Tumor (PMID 21114963, 23799623)
- Methotrexate results in increased positive regulation of apoptotic process, in HCT116 Cells (PMID 21114963)
- Ornithine Decarboxylase Inhibitors inhibits the reaction [PRL protein inhibits the reaction [Methotrexate results in increased positive regulation of apoptotic process]], in HL-60 Cells (PMID 16520895)
- PRL protein inhibits the reaction [Methotrexate results in increased positive regulation of apoptotic process], in HL-60 Cells (PMID 16520895)
- Putrescine inhibits the reaction [Ornithine Decarboxylase Inhibitors inhibits the reaction [PRL protein inhibits the reaction [Methotrexate results in increased positive regulation of apoptotic process]]], in HL-60 Cells (PMID 16520895)
- SOD2 protein polymorphism affects the reaction [Methotrexate results in increased positive regulation of apoptotic process], in Blood, Leukocytes, Mononuclear (PMID 25330300)
- Tetramethylphenylenediamine inhibits the reaction [Methotrexate results in increased positive regulation of apoptotic process], in MCF-7 Cells (PMID 23675469)
- Tetramethylphenylenediamine inhibits the reaction [Methotrexate results in increased positive regulation of apoptotic process], in Breast, Epithelial Cells, Cell Line, Tumor (PMID 23675469)
- Tetramethylphenylenediamine inhibits the reaction [Methotrexate results in increased positive regulation of apoptotic process], in HT29 Cells (PMID 23675469)
- TGFA protein inhibits the reaction [Methotrexate results in increased positive regulation of apoptotic process], in Caco-2 Cells (PMID 18803016)
- TP53 protein promotes the reaction [Methotrexate promotes the reaction [Antineoplastic Agents results in increased positive regulation of apoptotic process]], in T-Lymphocytes, Cell Line, Tumor (PMID 22010212)
- TP53 protein promotes the reaction [Methotrexate promotes the reaction [Cyclophosphamide metabolite results in increased positive regulation of apoptotic process]], in T-Lymphocytes, Cell Line, Tumor (PMID 22010212)
- TP53 protein promotes the reaction [Methotrexate promotes the reaction [Doxorubicin results in increased positive regulation of apoptotic process]], in T-Lymphocytes, Cell Line, Tumor (PMID 22010212)
- TP53 protein promotes the reaction [Methotrexate promotes the reaction [TNFSF10 protein results in increased positive regulation of apoptotic process]], in T-Lymphocytes, Cell Line, Tumor (PMID 22010212)
- TP53 protein promotes the reaction [Methotrexate results in increased positive regulation of apoptotic process], in HCT116 Cells (PMID 21114963)
- Veratridine promotes the reaction [Methotrexate results in increased positive regulation of apoptotic process], in MCF-7 Cells (PMID 23675469)
- 3-keto-N-aminoethylaminoethylcaproyldihydrocinnamoyl cyclopamine promotes the reaction [Methotrexate results in increased positive regulation of cell death], in Precursor Cells, B-Lymphoid, Cell Line, Tumor (PMID 21625222)
- ABCC4 protein inhibits the reaction [Methotrexate results in increased positive regulation of cell death], in Prostate, Cell Line, Tumor (PMID 17003774)
- CAV1 mRNA inhibits the reaction [Methotrexate results in increased positive regulation of cell death], in HT29 Cells (PMID 18694510)
- CDH1 mRNA promotes the reaction [Methotrexate results in increased positive regulation of cell death], in HT29 Cells (PMID 18694510)
- Celecoxib inhibits the reaction [Methotrexate results in increased positive regulation of cell death], in Lung, Epithelial Cells, Cell Line, Tumor (PMID 23799623)
- [Cisplatin co-treated with Paclitaxel] inhibits the reaction [Methotrexate results in increased positive regulation of cell death], in Ovary, Cell Line, Tumor (PMID 20705681)
- DHFR mRNA inhibits the reaction [Methotrexate results in increased positive regulation of cell death], in HT29 Cells (PMID 18694510)
- ENO2 mRNA inhibits the reaction [Methotrexate results in increased positive regulation of cell death], in HT29 Cells (PMID 18694510)
- [Folic Acid deficiency co-treated with Methotrexate] results in increased positive regulation of cell death, in Human Umbilical Vein Endothelial Cells, Cell Line (PMID 24657277)
- Folic Acid inhibits the reaction [Methotrexate results in increased positive regulation of cell death], in Lung, Epithelial Cells, Cell Line, Tumor (PMID 23799623)
- Ibuprofen inhibits the reaction [Methotrexate results in increased positive regulation of cell death], in Lung, Epithelial Cells, Cell Line, Tumor (PMID 23799623)
- KRAS gene mutant form promotes the reaction [Methotrexate results in increased positive regulation of cell death], in Lung, Cell Line, Tumor (PMID 24688052)
- Methotrexate inhibits the reaction [Cisplatin results in increased positive regulation of cell death], in MCF-7 Cells (PMID 24736981)
- Methotrexate inhibits the reaction [Docetaxel results in increased positive regulation of cell death], in MCF-7 Cells (PMID 24736981)
- Methotrexate inhibits the reaction [Doxorubicin results in increased positive regulation of cell death], in MCF-7 Cells (PMID 24736981)
- Methotrexate inhibits the reaction [Fluorouracil results in increased positive regulation of cell death], in MCF-7 Cells (PMID 24736981)
- Methotrexate inhibits the reaction [Gemcitabine results in increased positive regulation of cell death], in MCF-7 Cells (PMID 24736981)
- Methotrexate inhibits the reaction [Methotrexate results in increased positive regulation of cell death], in MCF-7 Cells (PMID 24736981)
- Methotrexate inhibits the reaction [Mitoxantrone results in increased positive regulation of cell death], in MCF-7 Cells (PMID 24736981)
- Methotrexate inhibits the reaction [Paclitaxel results in increased positive regulation of cell death], in MCF-7 Cells (PMID 24736981)
- Methotrexate inhibits the reaction [Pemetrexed results in increased positive regulation of cell death], in MCF-7 Cells (PMID 24736981)
- Methotrexate inhibits the reaction [Vinorelbine results in increased positive regulation of cell death], in MCF-7 Cells (PMID 24736981)
- Methotrexate results in increased positive regulation of cell death, in HT29 Cells (PMID 18694510, 20515499)
- Methotrexate results in increased positive regulation of cell death, in Stomach, Cell Line, Tumor (PMID 16609701)
- Methotrexate results in increased positive regulation of cell death, in Synovial Membrane, Fibroblasts, Cell Line (PMID 17379860, 19192274)
- Methotrexate results in increased positive regulation of cell death, in Ovary, Cell Line, Tumor (PMID 20705681)
- Methotrexate results in increased positive regulation of cell death, in MCF-7 Cells (PMID 24736981)
- Methotrexate results in increased positive regulation of cell death, in Bone and Bones, Cell Line, Tumor (PMID 23675469, 23911960)
- Methotrexate results in increased positive regulation of cell death, in Prostate, Cell Line, Tumor (PMID 17003774)
- Methotrexate results in increased positive regulation of cell death, in Precursor Cells, B-Lymphoid, Cell Line, Tumor (PMID 21625222)
- Methotrexate results in increased positive regulation of cell death, in Precursor Cells, T-Lymphoid, Cell Line, Tumor (PMID 20668838, 22954684)
- Methotrexate results in increased positive regulation of cell death, in Lung, Cell Line, Tumor (PMID 24688052)
- Methotrexate results in increased positive regulation of cell death, in Stomach, Epithelial Cells, Cell Line, Tumor (PMID 23792648)
- Methotrexate results in increased positive regulation of cell death, in K562 Cells (PMID 23725749)
- Methotrexate results in increased positive regulation of cell death, in Caco-2 Cells (PMID 23675469)
- Methotrexate results in increased positive regulation of cell death, in Epithelial Cells, Cell Line, Tumor (PMID 19548002)
- Methotrexate results in increased positive regulation of cell death, in Bone and Bones, Osteocytes, Cell Line, Tumor (PMID 25078587)
- Methotrexate results in increased positive regulation of cell death, in Hepatocytes, Cells, Cultured (PMID 22524704)
- Methotrexate results in increased positive regulation of cell death, in Hep G2 Cells (PMID 22524704)
- Methotrexate results in increased positive regulation of cell death, in Liver (PMID 27605418)
- Mycophenolic Acid promotes the reaction [Methotrexate results in increased positive regulation of cell death], in Stomach, Cell Line, Tumor (PMID 16609701)
- NRAS gene mutant form promotes the reaction [Methotrexate results in increased positive regulation of cell death], in Lung, Cell Line, Tumor (PMID 24688052)
- POLR1H protein inhibits the reaction [Methotrexate results in increased positive regulation of cell death], in Stomach, Cell Line, Tumor (PMID 16609701)
- PRDX2 protein inhibits the reaction [Methotrexate results in increased positive regulation of cell death], in Bone and Bones, Cell Line, Tumor (PMID 23911960)
- PRKCA mRNA inhibits the reaction [Methotrexate results in increased positive regulation of cell death], in HT29 Cells (PMID 18694510)
- S100A4 protein inhibits the reaction [Methotrexate results in increased positive regulation of cell death], in HT29 Cells (PMID 20515499)
- SHH protein alternative form inhibits the reaction [Methotrexate results in increased positive regulation of cell death], in Precursor Cells, B-Lymphoid, Cell Line, Tumor (PMID 21625222)
- Tetramethylphenylenediamine inhibits the reaction [Methotrexate results in increased positive regulation of cell death], in Caco-2 Cells (PMID 23675469)
- Tetramethylphenylenediamine inhibits the reaction [Methotrexate results in increased positive regulation of cell death], in Bone and Bones, Cell Line, Tumor (PMID 23675469)
- TP53 protein promotes the reaction [Methotrexate results in increased positive regulation of cell death], in Epithelial Cells, Cell Line, Tumor (PMID 19548002)
- tryptoquivaline promotes the reaction [Methotrexate results in increased positive regulation of cell death], in Precursor Cells, B-Lymphoid, Cell Line, Tumor (PMID 21625222)
- ABCC5 protein inhibits the reaction [Methotrexate results in decreased positive regulation of cell population proliferation], in HEK293 Cells (PMID 15897250)
- [Folic Acid deficiency co-treated with Methotrexate] results in decreased positive regulation of cell population proliferation, in Human Umbilical Vein Endothelial Cells, Cell Line (PMID 24657277)
- Folic Acid deficiency promotes the reaction [Methotrexate results in decreased positive regulation of cell population proliferation], in Caco-2 Cells (PMID 18623116)
- Methotrexate results in decreased positive regulation of cell population proliferation, in Human Umbilical Vein Endothelial Cells, Cell Line (PMID 24657277)
- Methotrexate results in decreased positive regulation of cell population proliferation, in Caco-2 Cells (PMID 18623116)
- Methotrexate results in decreased positive regulation of cell population proliferation, in Bone and Bones, Cell Line, Tumor (PMID 22580740)
- Methotrexate results in decreased positive regulation of cell population proliferation, in HEK293 Cells (PMID 15897250)
- Methotrexate results in increased positive regulation of cellular senescence, in Colon, Cell Line, Tumor (PMID 21678067)
- Methotrexate results in increased positive regulation of epithelial to mesenchymal transition, in A549 Cells (PMID 31170432)
- Methotrexate results in increased positive regulation of extracellular matrix constituent secretion, in Liver (PMID 27605418)
- Methotrexate results in decreased positive regulation of G0 to G1 transition, in MCF-7 Cells (PMID 24736981)
- Methotrexate results in increased positive regulation of histone deacetylase activity, in Lung, Epithelial Cells, Cell Line, Tumor (PMID 21114963)
- [Methotrexate co-treated with CDKN1A protein] results in increased positive regulation of JNK cascade, in Larynx, Epithelial Cells, Cell Line, Tumor (PMID 18483502)
- Methotrexate results in increased positive regulation of JNK cascade, in Larynx, Epithelial Cells, Cell Line, Tumor (PMID 18483502)
- Methotrexate results in increased positive regulation of JNK cascade, in Lymphocytes (PMID 22183962)
- Methotrexate results in increased positive regulation of JNK cascade, in Jurkat Cells (PMID 22183962)
- sapropterin inhibits the reaction [Methotrexate results in increased positive regulation of JNK cascade], in Lymphocytes (PMID 22183962)
- sapropterin inhibits the reaction [Methotrexate results in increased positive regulation of JNK cascade], in Jurkat Cells (PMID 22183962)
- Methotrexate inhibits the reaction [IFNG protein results in increased positive regulation of macrophage derived foam cell differentiation], in Macrophages, Cell Line (PMID 19035488)
- Methotrexate inhibits the reaction [N-(2-cyclohexyloxy-4-nitrophenyl)methanesulfonamide results in increased positive regulation of macrophage derived foam cell differentiation], in Macrophages, Cell Line (PMID 19035488)
- Methotrexate results in decreased positive regulation of macrophage derived foam cell differentiation, in Macrophages, Cell Line (PMID 19035488)
- ZM 241385 inhibits the reaction [Methotrexate results in decreased positive regulation of macrophage derived foam cell differentiation], in Macrophages, Cell Line (PMID 19035488)
- CDKN1A protein affects the reaction [Methotrexate results in decreased positive regulation of mitotic cell cycle], in Larynx, Epithelial Cells, Cell Line, Tumor (PMID 18483502)
- Methotrexate results in decreased positive regulation of mitotic cell cycle, in Larynx, Epithelial Cells, Cell Line, Tumor (PMID 18483502)
- Acetylcysteine inhibits the reaction [Methotrexate results in increased positive regulation of reactive oxygen species biosynthetic process], in Bone and Bones, Cell Line, Tumor (PMID 24967384)
- ESRRA protein inhibits the reaction [Methotrexate results in increased positive regulation of reactive oxygen species biosynthetic process], in Bone and Bones, Cell Line, Tumor (PMID 24967384)
- Methotrexate results in increased positive regulation of reactive oxygen species biosynthetic process, in Blood, Leukocytes, Mononuclear (PMID 25330300)
- Methotrexate results in increased positive regulation of reactive oxygen species biosynthetic process, in Bone and Bones, Cell Line, Tumor (PMID 24967384)
- Methotrexate results in increased positive regulation of reactive oxygen species biosynthetic process, in Jurkat Cells (PMID 22183962)
- sapropterin inhibits the reaction [Methotrexate results in increased positive regulation of reactive oxygen species biosynthetic process], in Jurkat Cells (PMID 22183962)
- EPO protein inhibits the reaction [Methotrexate results in increased protein oxidation], in Kidney (PMID 29069929)
- EPO protein inhibits the reaction [Methotrexate results in increased protein oxidation], in Liver (PMID 29069929)
- Methotrexate affects purine nucleotide metabolic process, in Lymphocytes, Cell Line, Tumor (PMID 36531023)
- [Methotrexate affects purine nucleotide metabolic process] which results in decreased abundance of Adenosine Diphosphate, in Lymphocytes, Cell Line, Tumor (PMID 36531023)
- [Methotrexate affects purine nucleotide metabolic process] which results in decreased abundance of Adenosine Monophosphate, in Lymphocytes, Cell Line, Tumor (PMID 36531023)
- Methotrexate affects pyrimidine deoxyribonucleoside triphosphate metabolic process, in Melanocytes, Cell Line, Tumor (PMID 22484375)
- [Methotrexate affects pyrimidine deoxyribonucleoside triphosphate metabolic process] which results in decreased abundance of 2'-deoxycytidine 5'-triphosphate, in Melanocytes, Cell Line, Tumor (PMID 22484375)
- [Methotrexate affects pyrimidine deoxyribonucleoside triphosphate metabolic process] which results in increased abundance of thymidine 5'-triphosphate, in Melanocytes, Cell Line, Tumor (PMID 22484375)
- Methotrexate affects pyrimidine nucleotide metabolic process, in Lymphocytes, Cell Line, Tumor (PMID 36531023)
- [Methotrexate affects pyrimidine nucleotide metabolic process] which results in decreased abundance of Uridine Diphosphate Glucose, in Lymphocytes, Cell Line, Tumor (PMID 36531023)
- [Methotrexate affects pyrimidine nucleotide metabolic process] which results in decreased abundance of Uridine Diphosphate Glucuronic Acid, in Lymphocytes, Cell Line, Tumor (PMID 36531023)
- [Methotrexate affects pyrimidine nucleotide metabolic process] which results in increased abundance of 2'-deoxycytidine 5'-triphosphate, in Lymphocytes, Cell Line, Tumor (PMID 36531023)
- Methotrexate affects reactive oxygen species biosynthetic process, in Hepatocytes, Cells, Cultured (PMID 30426164)
- Methotrexate affects reactive oxygen species metabolic process, in Hep G2 Cells (PMID 35156134)
- Methotrexate affects reactive oxygen species metabolic process, in Hepatocytes, Cells, Cultured (PMID 35156134)
- [Methotrexate affects reactive oxygen species metabolic process] which results in increased abundance of Reactive Oxygen Species, in Hep G2 Cells (PMID 35156134)
- [Methotrexate affects reactive oxygen species metabolic process] which results in increased abundance of Reactive Oxygen Species, in Hepatocytes, Cells, Cultured (PMID 35156134)
- Methotrexate affects regulation of mitochondrial membrane potential, in Hepatocytes, Cells, Cultured (PMID 30426164)
- Methotrexate affects regulation of mitochondrial membrane potential, in Hep G2 Cells, Mitochondria (PMID 35156134)
- Methotrexate affects regulation of mitochondrial membrane potential, in Hepatocytes, Cells, Cultured, Mitochondria (PMID 35156134)
- Methotrexate results in decreased regulation of protein metabolic process, in Serum (PMID 24712521)
- [3-keto-N-aminoethylaminoethylcaproyldihydrocinnamoyl cyclopamine results in increased response to antineoplastic agent] which results in increased susceptibility to Methotrexate, in Precursor Cells, B-Lymphoid, Cell Line, Tumor (PMID 21625222)
- [[Cisplatin co-treated with Paclitaxel] results in decreased response to antineoplastic agent] which results in decreased susceptibility to Methotrexate, in Ovary, Cell Line, Tumor (PMID 20705681)
- Methotrexate results in decreased response to antineoplastic agent, in MCF-7 Cells (PMID 24736981)
- Methotrexate results in decreased response to antineoplastic agent, in Bone and Bones, Osteocytes, Cell Line, Tumor (PMID 25078587)
- [Methotrexate results in decreased response to antineoplastic agent] which results in decreased susceptibility to Cisplatin, in MCF-7 Cells (PMID 24736981)
- [Methotrexate results in decreased response to antineoplastic agent] which results in decreased susceptibility to Docetaxel, in MCF-7 Cells (PMID 24736981)
- [Methotrexate results in decreased response to antineoplastic agent] which results in decreased susceptibility to Doxorubicin, in MCF-7 Cells (PMID 24736981)
- [Methotrexate results in decreased response to antineoplastic agent] which results in decreased susceptibility to Doxorubicin, in Bone and Bones, Osteocytes, Cell Line, Tumor (PMID 25078587)
- [Methotrexate results in decreased response to antineoplastic agent] which results in decreased susceptibility to Epirubicin, in Bone and Bones, Osteocytes, Cell Line, Tumor (PMID 25078587)
- [Methotrexate results in decreased response to antineoplastic agent] which results in decreased susceptibility to Fluorouracil, in MCF-7 Cells (PMID 24736981)
- [Methotrexate results in decreased response to antineoplastic agent] which results in decreased susceptibility to Gemcitabine, in MCF-7 Cells (PMID 24736981)
- [Methotrexate results in decreased response to antineoplastic agent] which results in decreased susceptibility to Ifosfamide, in Bone and Bones, Osteocytes, Cell Line, Tumor (PMID 25078587)
- [Methotrexate results in decreased response to antineoplastic agent] which results in decreased susceptibility to Methotrexate, in MCF-7 Cells (PMID 24736981)
- [Methotrexate results in decreased response to antineoplastic agent] which results in decreased susceptibility to Methotrexate, in Bone and Bones, Osteocytes, Cell Line, Tumor (PMID 25078587)
- [Methotrexate results in decreased response to antineoplastic agent] which results in decreased susceptibility to Mitoxantrone, in MCF-7 Cells (PMID 24736981)
- [Methotrexate results in decreased response to antineoplastic agent] which results in decreased susceptibility to Paclitaxel, in MCF-7 Cells (PMID 24736981)
- [Methotrexate results in decreased response to antineoplastic agent] which results in decreased susceptibility to Paclitaxel, in Bone and Bones, Osteocytes, Cell Line, Tumor (PMID 25078587)
- [Methotrexate results in decreased response to antineoplastic agent] which results in decreased susceptibility to Pemetrexed, in MCF-7 Cells (PMID 24736981)
- [Methotrexate results in decreased response to antineoplastic agent] which results in decreased susceptibility to pirarubicin, in Bone and Bones, Osteocytes, Cell Line, Tumor (PMID 25078587)
- [Methotrexate results in decreased response to antineoplastic agent] which results in decreased susceptibility to Vinorelbine, in MCF-7 Cells (PMID 24736981)
- [tryptoquivaline results in increased response to antineoplastic agent] which results in increased susceptibility to Methotrexate, in Precursor Cells, B-Lymphoid, Cell Line, Tumor (PMID 21625222)
- [Glutathione results in decreased response to xenobiotic stimulus] which results in decreased susceptibility to Methotrexate, in MCF-7 Cells (PMID 23675469)
- Methotrexate affects ribonucleoside metabolic process, in Lymphocytes, Cell Line, Tumor (PMID 36531023)
- [Methotrexate affects ribonucleoside metabolic process] which results in increased abundance of Uridine, in Lymphocytes, Cell Line, Tumor (PMID 36531023)
- Leucovorin inhibits the reaction [Methotrexate results in decreased S-adenosylmethionine biosynthetic process], in Hep G2 Cells (PMID 22193356)
- Methotrexate results in decreased S-adenosylmethionine biosynthetic process, in Hep G2 Cells (PMID 22193356)
- Methotrexate affects steroid metabolic process, in Lymphocytes, Cell Line, Tumor (PMID 36531023)
- [Methotrexate affects steroid metabolic process] which results in decreased abundance of Cholates, in Lymphocytes, Cell Line, Tumor (PMID 36531023)
- Methotrexate affects superoxide anion generation, in Hepatocytes, Cells, Cultured, Mitochondria (PMID 30426164)
- Methotrexate results in decreased tissue homeostasis, in Liver (PMID 27605418)
- Methotrexate results in decreased xenobiotic transmembrane transport, in HEK293 Cells, Cell-Free System (PMID 15897250)
- [Methotrexate results in decreased xenobiotic transmembrane transport] which results in decreased export of Fluorodeoxyuridylate, in HEK293 Cells, Cell-Free System (PMID 15897250)
